# PKB

Organism: Plasmodium falciparum
Source: iPTMnet
Note: the organism is that of the substrates

Substrates (phosphorylation sites) (1):
- GAP45 (glideosome-associated protein 45): S103 (UniProt); PMID 22479457
